Decreased, Prostaglandin F2alpha synthesis, ovary leads to Reduced, Prostaglandin F2alpha concentration, plasma
Key event relationship 682, AOP-Wiki
Upstream event: Decreased, Prostaglandin F2alpha synthesis, ovary
Downstream event: Reduced, Prostaglandin F2alpha concentration, plasma

Part of:
- Cyclooxygenase inhibition leading to reproductive dysfunction via inhibition of pheromone release (AOP 101)